metl-1-wdr-4 tRNA (guanine-N(7)-)-methyltransferase
Organism: Caenorhabditis elegans
Complex Portal accession: CPX-26428
Also called: Trm8-Trm81 complex; tRNA(m7G46)-methyltransferase

Required for 7-methylguanosine modification (m7G46) of tRNA. The m7G46 modification is required to prevent tRNA levels decay in a rapid tRNA degradation pathway.

Gene Ontology: tRNA methyltransferase complex (GO:0043527); tRNA (guanine-N7-)-methyltransferase activity (GO:0008176); tRNA binding (GO:0000049)

Components:
1. S-adenosyl-L-methionine zwitterion (CHEBI:59789)
2. metl-1 (tRNA (guanine-N(7)-)-methyltransferase, UniProt Q23126)
3. wdr-4 (tRNA (guanine-N(7)-)-methyltransferase non-catalytic subunit, UniProt Q23232)

EC: 2.1.1.33
Rhea reactions: RHEA:42708
Evidence: biological system reconstruction evidence based on homology evidence used in manual assertion (ECO:0005610)
References: PMID 18184583